ICOS: innate immunity interactions
Curated in InnateDB. Organism: Homo sapiens.

Rc3h1 translationally down-regulates ICOS (translational regulation; ICOS RNA). electrophoretic mobility shift assay, PMID 20412057
Rc3h1 translationally down-regulates ICOS (translational regulation; ICOS RNA). surface plasmon resonance, PMID 20412057